Curated chemical-gene interactions, Comparative Toxicogenomics Database (part 5 of 5)
Organism: Mus musculus

- the compound inhibits the reaction [manganese chloride results in decreased kinesis] (PMID 24969583)
- the compound inhibits the reaction [sodium arsenite results in increased lactate dehydrogenase activity], in Thymus Gland (PMID 39096306)
- the compound inhibits the reaction [3,4,5,3',4'-pentachlorobiphenyl results in increased leukocyte migration involved in inflammatory response], in Colon (PMID 37598416)
- the compound inhibits the reaction [bisphenol A results in increased leukocyte migration involved in inflammatory response], in Colon (PMID 36549428)
- the compound inhibits the reaction [diisodecyl phthalate promotes the reaction [Fluorescein-5-isothiocyanate results in increased leukocyte migration involved in inflammatory response]], in Ear, Skin (PMID 27871981)
- the compound inhibits the reaction [Arsenic Trioxide results in increased lipid catabolic process], in Lung (PMID 28803342)
- the compound inhibits the reaction [bisphenol A results in increased lipid catabolic process], in Testis, Mitochondria (PMID 21840368)
- the compound inhibits the reaction [manganese chloride results in increased lipid catabolic process], in Corpus Striatum (PMID 24969583, 25288107)
- the compound inhibits the reaction [manganese chloride results in increased lipid catabolic process], in Substantia Nigra (PMID 24969583)
- the compound inhibits the reaction [Mercuric Chloride results in increased lipid catabolic process], in Myocardium (PMID 21138989)
- the compound inhibits the reaction [Methylmercury Compounds results in increased lipid catabolic process], in Myocardium (PMID 21138989)
- the compound inhibits the reaction [[Radon affects lipid catabolic process] which results in increased abundance of Malondialdehyde], in Lung (PMID 33107683)
- the compound inhibits the reaction [sodium arsenite results in increased lipid catabolic process], in Kidney (PMID 29763682)
- the compound inhibits the reaction [Cisplatin results in increased lipid droplet formation], in Kidney Tubules, Epithelial Cells (PMID 35367536)
- the compound inhibits the reaction [Alloxan promotes the reaction [Hydrogen Peroxide results in increased lipid oxidation]], in Erythrocytes (PMID 29077241)
- the compound inhibits the reaction [Alloxan promotes the reaction [[Hydrogen Peroxide results in increased lipid oxidation] which results in increased abundance of Malondialdehyde]], in Erythrocytes (PMID 29077241)
- the compound inhibits the reaction [Alloxan results in increased lipid oxidation], in Erythrocytes (PMID 29077241)
- the compound inhibits the reaction [[Alloxan results in increased lipid oxidation] which results in increased abundance of Malondialdehyde], in Erythrocytes (PMID 29077241)
- the compound inhibits the reaction [nickel chloride results in increased lipid oxidation], in Heart (PMID 36421005)
- the compound inhibits the reaction [[nickel chloride results in increased lipid oxidation] which results in increased abundance of Malondialdehyde], in Heart (PMID 36421005)
- TXNRD3 gene mutant form inhibits the reaction [the compound inhibits the reaction [nickel chloride results in increased lipid oxidation]], in Heart (PMID 36421005)
- TXNRD3 gene mutant form inhibits the reaction [the compound inhibits the reaction [[nickel chloride results in increased lipid oxidation] which results in increased abundance of Malondialdehyde]], in Heart (PMID 36421005)
- the compound inhibits the reaction [Dimethylformamide affects meiosis I], in Oocytes (PMID 35238128)
- the compound inhibits the reaction [[Dimethylformamide affects meiosis I] which results in decreased polar body extrusion after meiotic divisions], in Oocytes (PMID 35238128)
- the compound inhibits the reaction [fenoxaprop ethyl affects meiosis I cytokinesis], in Oocytes (PMID 31265864)
- the compound inhibits the reaction [[fenoxaprop ethyl affects meiosis I cytokinesis] which results in decreased polar body extrusion after meiotic divisions], in Oocytes (PMID 31265864)
- the compound inhibits the reaction [fenoxaprop ethyl results in decreased meiotic spindle organization], in Oocytes (PMID 31265864)
- [bisphenol A affects melatonin metabolic process] which results in decreased abundance of the compound, in Serum (PMID 36633214)
- [bisphenol A affects melatonin metabolic process] which results in decreased abundance of the compound, in Colon (PMID 36633214)
- the compound inhibits the reaction [[bisphenol A affects regulation of mitochondrial membrane potential] which results in increased membrane depolarization], in Colon, Cell Line, Transformed, Mitochondria (PMID 36549428)
- the compound inhibits the reaction [Cadmium Chloride results in increased membrane lipid catabolic process], in Liver (PMID 16806632)
- the compound inhibits the reaction [Cadmium Chloride results in increased membrane lipid catabolic process], in Lung (PMID 35844137)
- the compound inhibits the reaction [FMR1 affects membrane lipid catabolic process], in Brain (PMID 19141086)
- the compound inhibits the reaction [FMR1 affects membrane lipid catabolic process], in Testis (PMID 19141086)
- the compound inhibits the reaction [Kainic Acid results in increased membrane lipid catabolic process], in Cerebral Cortex, Mitochondria (PMID 12573517)
- the compound inhibits the reaction [Lipopolysaccharides results in increased membrane lipid catabolic process], in Liver (PMID 16313497)
- the compound inhibits the reaction [Potassium Cyanide results in increased membrane lipid catabolic process], in Brain, Mitochondria (PMID 12204540)
- the compound inhibits the reaction [sodium arsenite results in increased membrane lipid catabolic process], in Thymus Gland, Thymocytes, Cells, Cultured (PMID 39096306)
- the compound results in decreased membrane lipid catabolic process, in Liver (PMID 17910606)
- the compound results in decreased membrane lipid catabolic process (PMID 8892265)
- the compound inhibits the reaction [Dibutyl Phthalate results in decreased mitochondrial DNA replication], in Spermatocytes, Cell Line, Transformed, Mitochondria (PMID 30910607)
- the compound inhibits the reaction [Radon affects mitochondrial DNA replication], in Lung (PMID 33107683)
- the compound inhibits the reaction [bisphenol A results in increased mitochondrial fission], in Colon, Mitochondria (PMID 36549428)
- the compound inhibits the reaction [Ethinyl Estradiol affects mitochondrion localization], in Oocytes, Mitochondria (PMID 31931096)
- the compound affects the reaction [[Manganese affects mitotic cell cycle process] which affects mitotic S phase], in Neural Stem Cells, Cells, Cultured (PMID 38563506)
- NR4A2 protein affects the reaction [the compound affects the reaction [[Manganese affects mitotic cell cycle process] which affects mitotic S phase]], in Neural Stem Cells, Cells, Cultured (PMID 38563506)
- the compound inhibits the reaction [[bisphenol A results in increased necroptotic process] which results in increased vacuole organization], in Colon, Cytoplasm (PMID 36549428)
- the compound results in increased negative regulation of activation-induced cell death of T cells, in CD4-Positive T-Lymphocytes (PMID 20181888)
- the compound results in increased negative regulation of apoptotic process, in Brain (PMID 27503577)
- the compound inhibits the reaction [Glyphosate results in increased negative regulation of ATP biosynthetic process], in Oocytes (PMID 33159990)
- the compound results in increased negative regulation of calcineurin-NFAT signaling cascade, in CD4-Positive T-Lymphocytes (PMID 20181888)
- the compound inhibits the reaction [sodium arsenite results in increased negative regulation of catalase activity], in Thymus Gland, Thymocytes, Cells, Cultured (PMID 39096306)
- the compound inhibits the reaction [sodium arsenite results in increased negative regulation of CD4-positive, CD25-positive, alpha-beta regulatory T cell differentiation], in Thymus Gland, Thymocytes, Cells, Cultured (PMID 39096306)
- the compound inhibits the reaction [sodium arsenite results in increased negative regulation of cell cycle phase transition], in Thymus Gland, Thymocytes, Cells, Cultured (PMID 39096306)
- the compound results in increased negative regulation of dendritic cell cytokine production, in Bone Marrow (PMID 36265525)
- the compound inhibits the reaction [bisphenol A results in increased negative regulation of glutathione biosynthetic process], in Testis (PMID 38440074)
- the compound inhibits the reaction [Dibutyl Phthalate promotes the reaction [OVAL results in increased negative regulation of glutathione biosynthetic process]], in Lung (PMID 32446102)
- the compound inhibits the reaction [sodium arsenite results in increased negative regulation of glutathione peroxidase activity], in Thymus Gland, Thymocytes, Cells, Cultured (PMID 39096306)
- the compound inhibits the reaction [fenoxaprop ethyl results in increased negative regulation of histone H3-K27 trimethylation], in Oocytes (PMID 31265864)
- the compound inhibits the reaction [fenoxaprop ethyl results in increased negative regulation of histone H3-K9 dimethylation], in Oocytes (PMID 31265864)
- the compound inhibits the reaction [1-Methyl-4-phenyl-1,2,3,6-tetrahydropyridine results in increased negative regulation of locomotion involved in locomotory behavior] (PMID 34808223)
- the compound inhibits the reaction [Glyphosate results in increased negative regulation of meiotic cell cycle process involved in oocyte maturation], in Oocytes (PMID 33159990)
- the compound inhibits the reaction [Glyphosate results in increased negative regulation of mitochondrial membrane potential], in Oocytes (PMID 33159990)
- CEBPB protein promotes the reaction [the compound inhibits the reaction [Diethylhexyl Phthalate results in increased negative regulation of oocyte development]], in Oocytes (PMID 38008054)
- the compound inhibits the reaction [[Diethylhexyl Phthalate results in increased negative regulation of ovarian follicle development] which results in increased negative regulation of oocyte development], in Ovary, Ovarian Follicle, Oocytes (PMID 38008054)
- the compound inhibits the reaction [Dimethylformamide results in increased negative regulation of oocyte maturation], in Oocytes (PMID 35238128)
- the compound results in increased negative regulation of phagocytosis, in Bone Marrow (PMID 36265525)
- the compound affects negative regulation of response to oxidative stress, in Brain (PMID 27503577)
- the compound inhibits the reaction [nickel chloride results in increased negative regulation of superoxide dismutase activity], in Heart (PMID 36421005)
- the compound inhibits the reaction [sodium arsenite results in increased negative regulation of superoxide dismutase activity], in Thymus Gland, Thymocytes, Cells, Cultured (PMID 39096306)
- TXNRD3 gene mutant form inhibits the reaction [the compound inhibits the reaction [nickel chloride results in increased negative regulation of superoxide dismutase activity]], in Heart (PMID 36421005)
- the compound inhibits the reaction [bisphenol A results in increased negative regulation of testosterone biosynthetic process], in Testis (PMID 38538260)
- the compound inhibits the reaction [1-Methyl-4-phenyl-1,2,3,6-tetrahydropyridine results in decreased neutrophil homeostasis], in Blood (PMID 34808223)
- the compound inhibits the reaction [Dibutyl Phthalate affects ovarian follicle development], in Ovarian Follicle (PMID 37277016)
- the compound inhibits the reaction [bisphenol A affects polar body extrusion after meiotic divisions], in Oocytes (PMID 28178360)
- the compound inhibits the reaction [Glyphosate affects polar body extrusion after meiotic divisions], in Oocytes (PMID 33159990)
- the compound inhibits the reaction [Atrazine results in increased positive regulation of apoptotic process], in Spleen (PMID 25259610)
- the compound inhibits the reaction [bisphenol A results in increased positive regulation of apoptotic process], in Testis, Spermatogonia, Leydig Cells, Cell Line (PMID 38440074)
- the compound inhibits the reaction [bisphenol A results in increased positive regulation of apoptotic process], in Testis, Spermatogonia, Leydig Cells (PMID 38538260)
- the compound inhibits the reaction [Cisplatin results in increased positive regulation of apoptotic process], in Kidney Tubules, Epithelial Cells (PMID 35367536)
- the compound inhibits the reaction [Diethylhexyl Phthalate results in increased positive regulation of apoptotic process], in Ovary (PMID 38008054)
- the compound inhibits the reaction [fenoxaprop ethyl results in increased positive regulation of apoptotic process], in Oocytes (PMID 31265864)
- the compound inhibits the reaction [Glyphosate results in increased positive regulation of apoptotic process], in Oocytes (PMID 33159990)
- the compound inhibits the reaction [mono-(2-ethylhexyl)phthalate results in increased positive regulation of apoptotic process], in Testis, Leydig Cells, Cell Line (PMID 37975621)
- the compound inhibits the reaction [Particulate Matter results in increased positive regulation of apoptotic process], in Spermatocytes, Cell Line (PMID 37994397)
- the compound inhibits the reaction [Glyphosate results in increased positive regulation of autophagy], in Oocytes (PMID 33159990)
- luzindole inhibits the reaction [the compound results in increased positive regulation of catalase activity], in 3T3-L1 Cells (PMID 23554006)
- the compound results in increased positive regulation of catalase activity, in 3T3-L1 Cells (PMID 23554006)
- the compound inhibits the reaction [bisphenol A results in increased positive regulation of cell death], in Spermatozoa (PMID 38440074)
- the compound inhibits the reaction [Dibutyl Phthalate promotes the reaction [OVAL results in increased positive regulation of eosinophil extravasation]], in Lung (PMID 32446102)
- the compound inhibits the reaction [Ozone promotes the reaction [Ovalbumin results in increased positive regulation of eosinophil extravasation]], in Lung (PMID 34146326)
- the compound inhibits the reaction [sodium arsenite results in increased positive regulation of epithelial to mesenchymal transition], in Thymus Gland (PMID 39096306)
- luzindole inhibits the reaction [the compound results in increased positive regulation of glutathione peroxidase activity], in 3T3-L1 Cells (PMID 23554006)
- the compound results in increased positive regulation of glutathione peroxidase activity, in 3T3-L1 Cells (PMID 23554006)
- the compound inhibits the reaction [bisphenol A results in increased positive regulation of lipid catabolic process], in Testis (PMID 38440074)
- the compound inhibits the reaction [Dibutyl Phthalate promotes the reaction [OVAL results in increased positive regulation of lipid catabolic process]], in Lung (PMID 32446102)
- the compound results in increased positive regulation of luteinizing hormone secretion, in Blood, Serum (PMID 37975621)
- the compound inhibits the reaction [Dibutyl Phthalate promotes the reaction [OVAL results in increased positive regulation of lymphocyte migration]], in Lung (PMID 32446102)
- the compound inhibits the reaction [Dibutyl Phthalate promotes the reaction [OVAL results in increased positive regulation of neutrophil extravasation]], in Lung (PMID 32446102)
- the compound inhibits the reaction [Ozone promotes the reaction [Ovalbumin results in increased positive regulation of neutrophil extravasation]], in Lung (PMID 34146326)
- the compound inhibits the reaction [Dimethylformamide results in increased positive regulation of reactive oxygen species biosynthetic process], in Oocytes (PMID 35238128)
- the compound inhibits the reaction [fenoxaprop ethyl results in increased positive regulation of reactive oxygen species biosynthetic process], in Oocytes (PMID 31265864)
- the compound inhibits the reaction [Glyphosate results in increased positive regulation of reactive oxygen species biosynthetic process], in Oocytes (PMID 33159990)
- the compound inhibits the reaction [mono-(2-ethylhexyl)phthalate results in increased positive regulation of reactive oxygen species biosynthetic process], in Testis, Leydig Cells, Cell Line (PMID 37975621)
- the compound inhibits the reaction [Rotenone results in increased positive regulation of reactive oxygen species biosynthetic process], in Neural Stem Cells, Cell Line, Tumor (PMID 25428620)
- the compound inhibits the reaction [sodium arsenite results in increased positive regulation of reactive oxygen species biosynthetic process], in Thymus Gland, Thymocytes, Cells, Cultured (PMID 39096306)
- the compound inhibits the reaction [Ozone promotes the reaction [Ovalbumin results in increased positive regulation of response to oxidative stress]], in Lung (PMID 34146326)
- luzindole inhibits the reaction [the compound results in increased positive regulation of superoxide dismutase activity], in 3T3-L1 Cells (PMID 23554006)
- the compound results in increased positive regulation of superoxide dismutase activity, in 3T3-L1 Cells (PMID 23554006)
- the compound results in increased positive regulation of testosterone secretion, in Blood, Serum (PMID 37975621)
- the compound inhibits the reaction [sodium arsenite results in increased positive regulation of thymocyte apoptotic process], in Thymus Gland, Thymocytes, Cells, Cultured (PMID 39096306)
- 2-(4-morpholinyl)-8-phenyl-4H-1-benzopyran-4-one inhibits the reaction [the compound inhibits the reaction [[nickel chloride results in increased abundance of Nickel] which affects protein lipidation]], in Neurons, Cell Line, Tumor (PMID 35568058)
- the compound inhibits the reaction [Dibutyl Phthalate results in increased protein lipidation], in Oocytes (PMID 37277016)
- the compound inhibits the reaction [[nickel chloride results in increased abundance of Nickel] which affects protein lipidation], in Brain (PMID 35568058)
- the compound inhibits the reaction [[nickel chloride results in increased abundance of Nickel] which affects protein lipidation], in Neurons, Cell Line, Tumor (PMID 35568058)
- the compound inhibits the reaction [sodium arsenite results in increased protein oxidation], in Kidney (PMID 29763682)
- the compound inhibits the reaction [Arsenic Trioxide results in increased reactive oxygen species biosynthetic process], in Lung (PMID 28803342)
- the compound inhibits the reaction [Cadmium Chloride results in increased reactive oxygen species biosynthetic process] (PMID 29158198)
- the compound inhibits the reaction [Cadmium Chloride results in increased reactive oxygen species biosynthetic process], in Lung (PMID 35844137)
- the compound inhibits the reaction [diisodecyl phthalate promotes the reaction [Fluorescein-5-isothiocyanate results in increased reactive oxygen species biosynthetic process]], in Ear, Skin (PMID 27871981)
- the compound inhibits the reaction [[Ethinyl Estradiol affects reactive oxygen species biosynthetic process] which results in increased abundance of Reactive Oxygen Species], in Oocytes, Intracellular Space (PMID 31931096)
- the compound inhibits the reaction [[Formaldehyde co-treated with diisononyl phthalate] promotes the reaction [[OVAL protein results in increased reactive oxygen species biosynthetic process] which results in increased abundance of Reactive Oxygen Species]], in Lung (PMID 29758289)
- the compound inhibits the reaction [nickel chloride results in increased reactive oxygen species biosynthetic process], in Brain, Cell Line, Tumor (PMID 21797922)
- the compound inhibits the reaction [[3,4,5,3',4'-pentachlorobiphenyl affects reactive oxygen species metabolic process] which results in increased abundance of Reactive Oxygen Species], in Colon, Epithelial Cells (PMID 37598416)
- the compound inhibits the reaction [[bisphenol A affects reactive oxygen species metabolic process] which results in increased abundance of Reactive Oxygen Species], in Colon, Cell Line, Transformed, Mitochondria (PMID 36549428)
- the compound inhibits the reaction [[Cadmium results in increased reactive oxygen species metabolic process] which results in increased abundance of Reactive Oxygen Species], in Spermatocytes, Cell Line (PMID 38944328)
- the compound inhibits the reaction [manganese chloride results in increased reactive oxygen species metabolic process], in Corpus Striatum (PMID 24969583, 25288107)
- the compound inhibits the reaction [manganese chloride results in increased reactive oxygen species metabolic process], in Substantia Nigra (PMID 24969583)
- the compound inhibits the reaction [[[nickel chloride results in increased abundance of Nickel] which affects reactive oxygen species metabolic process] which results in increased abundance of Reactive Oxygen Species], in Neurons, Cell Line, Tumor (PMID 35568058)
- the compound inhibits the reaction [[Radon affects reactive oxygen species metabolic process] which results in increased abundance of Reactive Oxygen Species], in Lung (PMID 33107683)
- the compound inhibits the reaction [[[sodium chromate(VI) results in increased abundance of chromium hexavalent ion] which affects reactive oxygen species metabolic process] which results in increased abundance of Reactive Oxygen Species], in Spermatogonia, Cell Line, Intracellular Space (PMID 35643323)
- the compound affects regulation of mitochondrial membrane potential, in Liver (PMID 17910606)
- the compound inhibits the reaction [Radon affects regulation of mitochondrial membrane potential], in Lung, Mitochondria (PMID 33107683)
- the compound inhibits the reaction [sodium arsenite affects regulation of mitochondrial membrane potential], in Kidney (PMID 29763682)
- the compound inhibits the reaction [[sodium chromate(VI) results in increased abundance of chromium hexavalent ion] which affects regulation of mitochondrial membrane potential], in Spermatogonia, Cell Line, Mitochondria (PMID 35643323)
- the compound inhibits the reaction [sodium arsenite affects regulation of response to oxidative stress], in Thymus Gland, Thymocytes, Cells, Cultured (PMID 39096306)
- the compound inhibits the reaction [bisphenol A results in decreased regulation of testosterone biosynthetic process], in Testis, Leydig Cells, Cell Line (PMID 38440074)
- the compound inhibits the reaction [Dibutyl Phthalate results in increased release of cytochrome c from mitochondria], in Spermatocytes, Cell Line, Transformed (PMID 30910607)
- IL17A protein affects the reaction [the compound affects response to fluoride], in Tooth (PMID 37269891)
- IL17A protein affects the reaction [the compound affects response to fluoride], in Bone and Bones (PMID 37269891)
- the compound affects response to fluoride, in Tooth (PMID 37269891)
- the compound affects response to fluoride, in Bone and Bones (PMID 37269891)
- the compound results in decreased response to nickel cation, in Heart (PMID 36421005)
- [the compound results in decreased response to nickel cation] which results in decreased susceptibility to nickel chloride, in Heart (PMID 36421005)
- the compound inhibits the reaction [FMR1 affects response to oxidative stress], in Brain (PMID 19141086)
- the compound inhibits the reaction [FMR1 affects response to oxidative stress], in Testis (PMID 19141086)
- the compound results in decreased response to oxidative stress, in Liver (PMID 17910606)
- IL17A protein affects the reaction [the compound affects the reaction [Fluorides affects spermatogenesis]], in Testis, Spermatids (PMID 37269891)
- the compound affects the reaction [Fluorides affects spermatogenesis], in Testis, Spermatids (PMID 37269891)
- the compound inhibits the reaction [Cadmium results in decreased sperm motility], in Epididymis (PMID 38944328)
- the compound inhibits the reaction [Fluorides results in decreased sperm motility], in Spermatozoa (PMID 37269891)
- the compound inhibits the reaction [[Particulate Matter co-treated with Dietary Fats] results in decreased sperm motility], in Testis, Spermatozoa (PMID 37994397)
- the compound inhibits the reaction [bisphenol A affects spindle assembly], in Oocytes (PMID 28178360)
- the compound inhibits the reaction [bisphenol A results in decreased succinate dehydrogenase (ubiquinone) activity], in Testis, Mitochondria (PMID 21840368)
- the compound inhibits the reaction [nickel chloride results in increased superoxide anion generation], in Brain, Cell Line, Tumor (PMID 21797922)
- the compound affects the reaction [SELENOM protein affects superoxide dismutase activity], in Spleen (PMID 36504304)
- the compound inhibits the reaction [3,4,5,3',4'-pentachlorobiphenyl results in decreased superoxide dismutase activity], in Colon (PMID 37598416)
- the compound inhibits the reaction [bisphenol A results in decreased superoxide dismutase activity], in Colon (PMID 36633214)
- the compound inhibits the reaction [Dibutyl Phthalate results in increased superoxide dismutase activity], in Ovary (PMID 37277016)
- the compound inhibits the reaction [manganese chloride results in decreased superoxide dismutase activity], in Substantia Nigra (PMID 24969583)
- the compound inhibits the reaction [manganese chloride results in decreased superoxide dismutase activity], in Corpus Striatum (PMID 24969583)
- the compound inhibits the reaction [sodium arsenite results in decreased superoxide dismutase activity], in Kidney (PMID 29763682)
- the compound results in increased superoxide dismutase activity, in Spleen (PMID 36504304)
- the compound inhibits the reaction [Cisplatin results in decreased triglyceride homeostasis], in Serum (PMID 35367536)
- the compound inhibits the reaction [[Cisplatin results in decreased triglyceride homeostasis] which results in increased abundance of Triglycerides], in Serum (PMID 35367536)
- the compound inhibits the reaction [sodium arsenite results in increased urate biosynthetic process], in Serum (PMID 29763682)
- the compound inhibits the reaction [Cisplatin results in decreased urate metabolic process], in Serum (PMID 35367536)
- the compound inhibits the reaction [[Cisplatin results in decreased urate metabolic process] which results in increased abundance of Urea], in Serum (PMID 35367536)

Compound: Melatonin (MeSH D008550)
